EC 2.7.1.205: protein-Npi-phosphohistidine-cellobiose phosphotransferase (BRENDA)
Reaction: [protein]-Npi-phospho-L-histidine + cellobiose[side 1] = [protein]-L-histidine + 6-phospho-beta-D-glucosyl-(1.>4)-D-glucose[side 2]
Class: Transferases > Transferring phosphorus-containing groups > Phosphotransferases with an alcohol group as acceptor
Synonyms: CelB, cellobiose permease, cellobiose-PTS, cellobiose-specific phosphotransferase system, cellobiose-specific PTS permease, cellobiose-specific PTS system, EIIC, EIIcel, IIcel, ptcBAC, PTSCel, PTSGlc-1, PTSLac-4

Protein:
- Klebsiella pneumoniae, Klebsiella pneumoniae NTUH-K2044, Lactococcus lactis, Lactococcus lactis IL1403, Geobacillus stearothermophilus, Geobacillus stearothermophilus XL-65-6, Listeria monocytogenes, Lactococcus lactis NZ9000, Escherichia coli, Listeria monocytogenes AML73 [Wu 2012, Aleksandrzak-Piekarczyk 2011, Lai 1993, Stoll 2010, Castro 2009, Reizer 1990, Cao 2020]
- celD (Q45402); Geobacillus stearothermophilus [Lai 1997]

Natural substrates and products:
- [protein]-Npi-phospho-L-histidine + cellobiose[side 1] -> [protein]-L-histidine + 6-phospho-beta-D-glucosyl-(1->4)-D-glucose[side 2]; Listeria monocytogenes, Listeria monocytogenes AML73 [Cao 2020]
- [protein]-Npi-phospho-L-histidine + D-cellobiose[side 1] -> [protein]-L-histidine + D-cellobiose 6'-phosphate[side 2]; Geobacillus stearothermophilus, Klebsiella pneumoniae, Klebsiella pneumoniae NTUH-K2044, Lactococcus lactis, Lactococcus lactis IL1403, Geobacillus stearothermophilus XL-65-6, Listeria monocytogenes, Lactococcus lactis NZ9000, Escherichia coli [Lai 1997, Wu 2012, Aleksandrzak-Piekarczyk 2011, Lai 1993, Stoll 2010, Castro 2009, Reizer 1990]

Substrates and products:
- the cellobiose-specific PTS system is also able to transport lactose; Lactococcus lactis, Lactococcus lactis IL1403 [Aleksandrzak-Piekarczyk 2011]
- [protein]-Npi-phospho-L-histidine + 4-methylumbelliferyl beta-D-cellobiopyranoside -> ?; Geobacillus stearothermophilus, Geobacillus stearothermophilus XL-65-6 [Lai 1993]

Function:
- malfunction (enzyme deletion mutants exhibit reduced virulence); Klebsiella pneumoniae [Wu 2012]
- metabolism (cellobiose transport in L. monocytogenes strain EGD-e is primarily performed by the PTSLac-4 permease and is supported by PTSLac. In the absence of these cellobiose-transporting PTSLac, at least PTSGlc-1 seems to function also as a low-affinity cellobiose transporter); Listeria monocytogenes [Stoll 2010]
- physiological function (the enzyme is responsible for biofilm formation and contributes to virulence); Klebsiella pneumoniae [Wu 2012]

Expression:
- up-regulated (the gene celB is tightly regulated by the general catabolite repression system and additionally requires the presence of cellobiose to be fully induced); Lactococcus lactis [Aleksandrzak-Piekarczyk 2011]

Localisation:
- membrane; Geobacillus stearothermophilus, Klebsiella pneumoniae, Lactococcus lactis, Listeria monocytogenes [Lai 1997, Wu 2012, Aleksandrzak-Piekarczyk 2011, Lai 1993, Stoll 2010, Castro 2009, Cao 2020]
- membrane (integral membrane protein); Escherichia coli [Reizer 1990]

Subunits:
- x * 48805, calculated from amino acid sequence; Geobacillus stearothermophilus [Lai 1993]

Molecular weight:
- 48805 Da (x * 48805, calculated from amino acid sequence); Geobacillus stearothermophilus [Lai 1993]

pI:
- 10 (calculated from amino acid sequence); Geobacillus stearothermophilus [Lai 1993]

Cloning:
- expressed in Escherichia coli; Geobacillus stearothermophilus [Lai 1997]
- expressed in Escherichia coli BL21(DE3) cells; Geobacillus stearothermophilus [Lai 1993]
- expressed in Escherichia coli M15[pREP4] cells; Listeria monocytogenes [Cao 2020]
- expressed in Lactococcus lactis LL302 cells; Lactococcus lactis [Aleksandrzak-Piekarczyk 2011]

Purification:
- Ni-NTA column chromatography; Listeria monocytogenes [Cao 2020]

Names used:
- celC1; Listeria monocytogenes [Cao 2020]
- cellobiose permease; Escherichia coli [Reizer 1990]
- cellobiose-PTS; Lactococcus lactis [Castro 2009]
- cellobiose-specific phosphotransferase system; Klebsiella pneumoniae [Wu 2012]
- cellobiose-specific PTS permease; Listeria monocytogenes [Stoll 2010, Cao 2020]
- cellobiose-specific PTS system; Lactococcus lactis [Aleksandrzak-Piekarczyk 2011]
- EIIC (cellobiose-specific subunit IIC of enzyme II); Klebsiella pneumoniae [Wu 2012]
- EIICCel1; Listeria monocytogenes [Cao 2020]
- IIcel; Escherichia coli [Reizer 1990]
- phosphoenolpyruvate:carbohydrate phosphotransferase system (five phosphotransferase system components are involved in cellobiose transport and phosphorylation: the permease EIICCel1 and two pairs of soluble phosphoryl transfer enzymes (EIIACel1/EIIBCel1 and EIIACel2/EIIBCel2)); Listeria monocytogenes [Cao 2020]
- ptcBAC; Lactococcus lactis [Castro 2009]
- PTSCel; Lactococcus lactis [Castro 2009]
- PTSGlc-1; Listeria monocytogenes [Stoll 2010]
- PTSLac-4; Listeria monocytogenes [Stoll 2010]

References:
[Lai 1997] Lai, X.; Davis, F.; Hespell, R.; Ingram, L. Cloning of cellobiose phosphoenolpyruvate-dependent phosphotransferase genes: Functional expression in recombinant Escherichia coli and identification of a putative binding region for disaccharides (1997), Appl. Environ. Microbiol., 63, 355-363.
[Wu 2012] Wu, M.C.; Chen, Y.C.; Lin, T.L.; Hsieh, P.F.; Wang, J.T. Cellobiose-specific phosphotransferase system of Klebsiella pneumoniae and its importance in biofilm formation and virulence (2012), Infect. Immun., 80, 2464-2472.
[Aleksandrzak-Piekarczyk 2011] Aleksandrzak-Piekarczyk, T.; Polak, J.; Jezierska, B.; Renault, P.; Bardowski, J. Genetic characterization of the CcpA-dependent, cellobiose-specific PTS system comprising CelB, PtcB and PtcA that transports lactose in Lactococcus lactis IL1403 (2011), Int. J. Food Microbiol., 145, 186-194.
[Lai 1993] Lai, X.; Ingram, L.O. Cloning and sequencing of a cellobiose phosphotransferase system operon from Bacillus stearothermophilus XL-65-6 and functional expression in Escherichia coli (1993), J. Bacteriol., 175, 6441-6450.
[Stoll 2010] Stoll, R.; Goebel, W. The major PEP-phosphotransferase systems (PTSs) for glucose, mannose and cellobiose of Listeria monocytogenes, and their significance for extra- and intracellular growth (2010), Microbiology, 156, 1069-1083.
[Castro 2009] Castro, R.; Neves, A.; Fonseca, L.; Pool, W.; Kok, J.; Kuipers, O.; Santos, H. Characterization of the individual glucose uptake systems of Lactococcus lactis: Mannose-PTS, cellobiose-PTS and the novel GlcU permease (2009), Mol. Microbiol., 71, 795-806.
[Reizer 1990] Reizer, J.; Reizer, A.; Saier Jr., M. The cellobiose permease of Escherichia coli consists of three proteins and is homologous to the lactose permease of Staphylococcus aureus (1990), Res. Microbiol., 141, 1061-1067.
[Cao 2020] Cao, T.; Joyet, P.; Ake, F.; Milohanic, E.; Deutscher, J. Studies of the Listeria monocytogenes cellobiose transport components and their impact on virulence gene repression (2020), J. Mol. Microbiol. Biotechnol., 29, 10-26 .